Reaction: (S,S)-2-(C-substituted-aminomethyl)-4-acyl-5-methyl-2-oxazoline-[protein] + O2 = (S)-2-(C-substituted-aminomethyl)-4-acyl-5-methyl-1,3-oxazole-[protein] + H2O2
Not balanced or not checked.
Compounds:
- (S,S)-2-(C-substituted-aminomethyl)-4-acyl-5-methyl-2-oxazoline-[protein] (MNXM1134985; rheaG:16322)
- O2 (MNXM735438; chebi:15379), O2, charge 0, SMILES O=O
- (S)-2-(C-substituted-aminomethyl)-4-acyl-5-methyl-1,3-oxazole-[protein] (MNXM1134986; rheaG:16323)
- H2O2 (MNXM732620; chebi:16240), H2O2, charge 0, SMILES [H]OO[H]

The same reaction in each source database:
- Rhea: (S,S)-2-(C-substituted-aminomethyl)-4-acyl-5-methyl-2-oxazoline-[protein] + O2 = (S)-2-(C-substituted-aminomethyl)-4-acyl-5-methyl-1,3-oxazole-[protein] + H2O2

Names: oxazoline dehydrogenase
EC numbers: 1.3.3.16 (oxazoline dehydrogenase)
Source identifiers: Rhea 63364
MetaNetX MNXR194106
